MNXR201817: reaction in the MetaNetX namespace

Reaction: reduced [NADPH--hemoprotein reductase] + 4-O-demethylbarbatate + O2 = oxidized [NADPH--hemoprotein reductase] + proatranorin II + H2O
Not balanced or not checked.
Compounds:
- reduced [NADPH--hemoprotein reductase] (MNXM1090405; rheaG:11964)
- 4-O-demethylbarbatate (MNXM1377799; chebi:192547), C18H17O7, charge -1, SMILES CC1=CC(OC(=O)C2=C(O)C(C)=C(O)C=C2C)=C(C)C(O)=C1C(=O)[O-]
- O2 (MNXM735438; chebi:15379), O2, charge 0, SMILES O=O
- oxidized [NADPH--hemoprotein reductase] (MNXM1090406; rheaG:11965)
- proatranorin II (MNXM1377801; chebi:192549), C18H17O8, charge -1, SMILES CC1=CC(OC(=O)C2=C(O)C(CO)=C(O)C=C2C)=C(C)C(O)=C1C(=O)[O-]
- H2O (WATER; mnx:WATER), H2O, charge 0, SMILES [H]O[H]

The same reaction in each source database:
- Rhea 72919: 4-O-demethylbarbatate + reduced [NADPH--hemoprotein reductase] + O2 = proatranorin II + oxidized [NADPH--hemoprotein reductase] + H2O + H(+)
